Cervical cancer
Organism: Homo sapiens
Source: UniProt tissue, tissue

Members (5):
CCDC7, HES2, IFITM1, PAGE4, ST20